Regulon: FruR regulon
Organism: Aeromonas salmonicida subsp. salmonicida A449
Source: RegPrecise 3
Regulator type: Transcription factor
Regulation mode: repressor
Size: 4 genes in 2 operons
Method: comparative genomics reconstruction; positions are relative to the first gene's start codon
Biological process: Fructose utilization
Effector: Fructose-1-phosphate; Fructose-1,6-diphosphate
Regulator family: LacI
Regulator locus tag: ASA_1938
Regulog: FruR - Psychromonadaceae/Aeromonadales

Regulated operons:
Operon fruB-fruK-fruA
  Sites: GCTGAAACGATTCAGT at -195 (score 5.5); AGTGAAACGATTCAGC at -170 (score 4.8)
  fruB (ASA_1939): Fructose-specific phosphocarrier protein HPr (EC 2.7.1.69) / PTS system, fructose-specific IIA component (EC 2.7.1.69)
  fruK (ASA_1940): 1-phosphofructokinase (EC 2.7.1.56)
  fruA (ASA_1941): PTS system, fructose-specific IIB component (EC 2.7.1.69) / PTS system, fructose-specific IIC component (EC 2.7.1.69)
Operon fruR
  Sites: GCTGAATCGTTTCACT at -153 (score 5.3); ACTGAATCGTTTCAGC at -128 (score 5.2)
  fruR (ASA_1938): Fructose operon transcriptional regulator FruR, LacI family
